MYD88,IRAK (myddosome)

Organism: Homo sapiens

Subunits:
Myeloid differentiation primary response protein MyD88 (MYD88, UniProt Q99836). Adapter protein involved in the Toll-like receptor and IL-1 receptor signaling pathway in the innate immune response (PubMed:15361868, PubMed:18292575). Acts via IRAK1, IRAK2, IRF7 and TRAF6, leading to NF-kappa-B activation, cytokine secretion and the inflammatory response (PubMed:15361868, PubMed:24316379, PubMed:19506249). Increases IL-8 transcription (PubMed:9013863). Involved in IL-18-mediated signaling pathway. Activates IRF1 resulting in its rapid migration into the nucleus to mediate an efficient induction of IFN-beta, NOS2/INOS, and IL12A genes. MyD88-mediated signaling in intestinal epithelial cells is crucial for maintenance of gut homeostasis and controls the expression of the antimicrobial lectin REG3G in the small intestine (By similarity).
Interleukin-1 receptor-associated kinase 1 (IRAK1, UniProt P51617), EC 2.7.11.1. Serine/threonine-protein kinase that plays a critical role in initiating innate immune response against foreign pathogens. Involved in Toll-like receptor (TLR) and IL-1R signaling pathways. Is rapidly recruited by MYD88 to the receptor-signaling complex upon TLR activation. Association with MYD88 leads to IRAK1 phosphorylation by IRAK4 and subsequent autophosphorylation and kinase activation. Phosphorylates E3 ubiquitin ligases Pellino proteins (PELI1, PELI2 and PELI3) to promote pellino-mediated polyubiquitination of IRAK1. Then, the ubiquitin-binding domain of IKBKG/NEMO binds to polyubiquitinated IRAK1 bringing together the IRAK1-MAP3K7/TAK1-TRAF6 complex and the NEMO-IKKA-IKKB complex. In turn, MAP3K7/TAK1 activates IKKs (CHUK/IKKA and IKBKB/IKKB) leading to NF-kappa-B nuclear translocation and activation. Alternatively, phosphorylates TIRAP to promote its ubiquitination and subsequent degradation. Phosphorylates the interferon regulatory factor 7 (IRF7) to induce its activation and translocation to the nucleus, resulting in transcriptional activation of type I IFN genes, which drive the cell in an antiviral state. When sumoylated, translocates to the nucleus and phosphorylates STAT3.

Regulation:
TLR1,2 activates (+) MYD88,IRAK (myddosome)
TLR2,6 activates (+) MYD88,IRAK (myddosome)
MYD88,IRAK (myddosome) activates (+) TNF receptor-associated factor 6
[Toll/interleukin-1 receptor domain-containing adapter protein:Toll-interacting protein] activates (+) MYD88,IRAK (myddosome)
Toll-like receptor 9 activates (+) MYD88,IRAK (myddosome)
Toll-like receptor 3 activates (+) MYD88,IRAK (myddosome)
Toll-like receptor 8 activates (+) MYD88,IRAK (myddosome)
Toll-like receptor 7 activates (+) MYD88,IRAK (myddosome)
Toll-like receptor 5 activates (+) MYD88,IRAK (myddosome)